Type: protein
Organism: Homo sapiens

Curated causal relations that act on it:
1. THBS1 (Thrombospondin-1) up-regulates [this protein] by binding.
  Evidence (PMID 10708953; Homo sapiens): We have identified a mechanism for the activation of latent tgf-beta that involves binding of the secreted and extracellular matrix protein, thrombospondin-1 (tsp-1), to the latent precursor.

Regulated entity: NGF
Identifier: P01138
Protein name: Beta-nerve growth factor